Organism: Homo sapiens

Regulation collected from pathway and interaction resources:
MYC (Myc proto-oncogene protein) inhibits [this gene product] [SPIKE; PMID 17093053]
AR (Androgen receptor) regulates transcription of [this gene product] [HTRIdb; PMID 20610535]
FOXP3 (Forkhead box protein P3) regulates transcription of [this gene product] [HTRIdb; PMID 20554955]

Intercellular roles and location: intracellular

Target: GARRE1
Identifier: O15063
Protein name: Granule associated Rac and RHOG effector protein 1